# Meloxicam Predicted Metabolism Pathway (PW176217)

Organism: Homo sapiens
Category: Metabolic

## Description
Metabolites of Meloxicam are predicted with biotransformer.

## Proteins
Cytochrome P450 3A4 (CYP3A4, P08684)

## Compounds and other labels in the diagram
Liver; Meloxicam

## References
PMID 35536252